Organism: Homo sapiens
Source: TRRUST v2
Content: regulatory links found by sentence-based text mining and checked by hand

Activated targets (17):
- ACAT2 (acetyl-CoA acetyltransferase 2): PMID 16274362
- APC (APC regulator of Wnt signaling pathway): PMID 23393221, 24501326
- AXIN2 (axin 2): PMID 23393221, 24501326
- CDH17 (cadherin 17): PMID 20568120, 12404231, 15732140
- CDKN1A (cyclin dependent kinase inhibitor 1A): PMID 12970742
- CFTR (CF transmembrane conductance regulator): PMID 22671145
- ELMO3 (engulfment and cell motility 3): PMID 20127720
- FUT2 (fucosyltransferase 2 (H blood group)): PMID 22547830
- HEPH (hephaestin): PMID 15825077
- KLF4 (KLF transcription factor 4): PMID 11521200, 23202735
- LCT (lactase): PMID 9148757
- MEP1A (meprin A subunit alpha): PMID 22326557
- MUC2 (mucin 2, oligomeric mucus/gel-forming): PMID 12559945
- SLC15A1 (solute carrier family 15 member 1): PMID 16616718
- TFF3 (trefoil factor 3): PMID 17182120
- UGT1A10 (UDP glucuronosyltransferase family 1 member A10): PMID 15044625
- UGT1A8 (UDP glucuronosyltransferase family 1 member A8): PMID 15044625

Repressed targets (2):
- PTGS2 (prostaglandin-endoperoxide synthase 2): PMID 15013430
- IGFBP3 (insulin like growth factor binding protein 3): PMID 17297462

Targets, direction not stated (13):
- UGT2B17 (UDP glucuronosyltransferase family 2 member B17): PMID 20070244
- ABCB1 (ATP binding cassette subfamily B member 1): PMID 20699370
- MUC17 (mucin 17, cell surface associated): PMID 16737958
- GUCY2C (guanylate cyclase 2C): PMID 11684084
- SP1 (Sp1 transcription factor): PMID 22580340
- REG4 (regenerating family member 4): PMID 23133598
- GSK3B (glycogen synthase kinase 3 beta): PMID 24501326
- VDR (vitamin D receptor): PMID 11450701, 16604479, 16883525, 19960008
- GSPT1 (G1 to S phase transition 1): PMID 22580340
- GSTP1 (glutathione S-transferase pi 1): PMID 22580340
- DSC2 (desmocollin 2): PMID 18819935
- UGT2B15 (UDP glucuronosyltransferase family 2 member B15): PMID 20070244
- SLC9A2 (solute carrier family 9 member A2): PMID 11254504

Transcription factor: CDX2 (caudal type homeobox 2)
